MNXR150005: R07581

Reaction: Thermozeaxanthin (MNXM1371955) = Thermobiszeaxanthin (MNXM727943)
Not balanced or not checked.
Compounds:
- Thermozeaxanthin (MNXM1371955; keggC:C15983), C54H80O8, charge 0, SMILES CC1=C(/C=C/C(C)=C/C=C/C(C)=C/C=C/C=C(C)/C=C/C=C(C)/C=C/C2=C(C)C[C@@H](OC3O[C@H](COC(=O)CCCCC(C)C)[C@@H](O)[C@H](O)[C@H]3O)CC2(C)C)C(C)(C)C[C@H](O)C1
- Thermobiszeaxanthin (MNXM727943; chebi:80228), C68H104O14, charge 0, SMILES CC1=C(/C=C/C(C)=C/C=C/C(C)=C/C=C/C=C(C)/C=C/C=C(C)/C=C/C2=C(C)C[C@@H](OC3O[C@H](COC(=O)CCCCC(C)C)[C@@H](O)[C@H](O)[C@H]3O)CC2(C)C)C(C)(C)C[C@H](OC2O[C@H](COC(=O)CCCCC(C)C)[C@@H](O)[C@H](O)[C@H]2O)C1

The same reaction in each source database:
- KEGG R07581: Thermozeaxanthin <=> Thermobiszeaxanthin
- ModelSEED rxn07412 (R07581): Thermozeaxanthin = Thermobiszeaxanthin
